Pathway figure: MsMDR-catalyzed reactions characterized in this work
Paper: Kratom medium-chain dehydrogenase/reductase enzymes exhibit broad substrate and cofactor promiscuity. Anna Koganitsky, et al. J Ind Microbiol Biotechnol. 2026;53(NA). PMC13146661, F1

Caption: MsMDR-catalyzed reactions characterized in this work. (a) Canonical cinnamyl alcohol dehydrogenase (CAD)-like activity of MsMDRs, catalyzing the conversion between cinnamyl alcohol (CAL) and cinnamaldehyde (CA). (b) Reactions converting 8-hydroxygeraniol (HYD) to 8-oxogeraniol (OXO) and 8-oxogeranial (OXA), part of the strictosidine biosynthetic pathway. (c) Reported downstream pathway in MIA metabolism, catalyzed by characterized MsMDRs: MsDCS1 converts strictosidine aglycone to 20R-dihydrocorynantheine and 20S-dihydrocorynantheine; MsHYS converts strictosidine aglycone to ajmalicine, tetrahydroalstonine, and mayumbine; and MsTHAS converts strictosidine aglycone to tetrahydroalstonine. All reactions accept NAD(P)H/NAD(P)+ as marked, except for the oxidation of HYD to OXO catalyzed by MsTHAS, which requires NADPH but not NADH
